MNXR109980: UDP-galactose:N-acetyl-beta-D-glucosaminylglycopeptide beta-1,4-galactosyltransferase

Reaction: 2 UDP + G00017 = 2 UDP-D-galactose + Core fucose
Not balanced or not checked.
Compounds:
- UDP (MNXM1102130; keggG:G10619)
- G00017 (MNXM9272; keggG:G00017)
- UDP-D-galactose (MNXM741191; keggG:G10609)
- Core fucose (MNXM9279; keggG:G00016)
EC numbers: 2.4.1.38 (beta-N-acetylglucosaminylglycopeptide beta-1,4-galactosyltransferase)

The same reaction in each source database:
- KEGG R05989 (UDP-galactose:N-acetyl-beta-D-glucosaminylglycopeptide beta-1,4-galactosyltransferase): 2 UDP-D-galactose + Core fucose <=> 2 UDP + G00017
